Organism: Salmonella newport (strain SL254)

Sub-pathway: GMP from XMP (L-Gln route)
Step 1 of 1: GMP synthase [glutamine-hydrolyzing], gene guaA (SNSL254_A2703), UniProt B4T0N7, EC 6.3.5.2
  XMP + L-glutamine + ATP + H2O = GMP + L-glutamate + AMP + diphosphate + 2 H(+) [RHEA:11680]
  Function: Catalyzes the synthesis of GMP from XMP.
  Evidence for the pathway: by sequence model

Pathway: GMP biosynthesis (purine metabolism) in Salmonella newport (strain SL254).
